Orotate (cpd00247) in ModelSEED biochemistry

formula C5H3N2O4, charge -1, mass 155.0; SMILES O=C([O-])c1cc(=O)[nH]c(=O)[nH]1; InChIKey PXQPEWDEAKTCGB-UHFFFAOYSA-M

Synonyms: 2,6-dioxo-1,2,3,6-tetrahydropyrimidine-4-carboxylate; Orotic acid; Uracil-6-carboxylic acid; orotic acid

KEGG C00295; MetaCyc OROTATE; ChEBI 30839; BiGG orot

Formed in:
- NADP + S-Dihydroorotate <=> NADPH + H+ + Orotate (rxn01359, EC 1.3.1.15)
- O2 + S-Dihydroorotate => H2O2 + Orotate (rxn01360, EC 1.3.3.1, 1.3.98.1)
- NAD + S-Dihydroorotate <=> NADH + H+ + Orotate (rxn01361, EC 1.3.1.14, 1.3.3.2)
- PPi + Orotidylic acid <=> PRPP + Orotate (rxn01362, EC 2.4.2.10)
- S-Dihydroorotate + A <=> Orotate + AH2 (rxn06059, EC 1.3.99.11)
- S-Dihydroorotate + Ubiquinone-8 => Orotate + Ubiquinol-8 (rxn08335, EC 1.3.3.1, 1.3.5.2)
- S-Dihydroorotate + Menaquinone 8 <=> Orotate + Menaquinol 8 (rxn08336, EC 1.3.3.1)
- 2 H+ [outside] + Orotate [outside] <=> 2 H+ [inside] + Orotate [inside] (rxn09049)
- Orotate [inside] <=> Orotate [outside] (rxn09050)
- S-Dihydroorotate [inside] + Ubiquinone-6 [outside] => Orotate [inside] + Ubiquinol-6 [outside] (rxn09563)
- S-Dihydroorotate + coenzyme ferredoxin 420-2 (oxidized) <=> Orotate + coenzyme ferredoxin 420-2 (reduced) (rxn10489)
- S-Dihydroorotate + Menaquinone6 <=> Orotate + Menaquinol6 (rxn10793)
- H+ [outside] + Orotate [outside] <=> H+ [inside] + Orotate [inside] (rxn10978)
- NAD + dihydroorotate <=> NADH + Orotate (rxn11091)
- S-Dihydroorotate [inside] + Ubiquinone-9 [outside] => Orotate [inside] + Ubiquinol-6 [outside] (rxn13075)
- Fumarate + S-Dihydroorotate => Succinate + Orotate (rxn13251, EC 1.3.98.1)
- S-Dihydroorotate + Menaquinone 7 <=> Orotate + mql7 (rxn13690, EC 1.3.99.11)
- S-Dihydroorotate + methylmenaquinone 7 <=> Orotate + methymenaquinol 7 (rxn13691, EC 1.3.99.11)
- S-Dihydroorotate + Q <=> Orotate + Ubiquinol-8 (rxn13824)
- S-Dihydroorotate + Chinone => Orotate + Quinol (rxn14299, EC 1.3.5.2)
- S-Dihydroorotate + ETR-Quinones <=> Orotate + ETR-Quinols (rxn19489, EC 1.3.5.2)
- S-Dihydroorotate + Ubiquinones <=> Orotate + Ubiquinols (rxn26412, EC 1.3.5.2)
- S-Dihydroorotate + Menaquinones <=> Orotate + Menaquinols (rxn26430, EC 1.3.5.2)
- 0.5 O2 + H+ + N-Carbamoyl-L-aspartate => 2 H2O + Orotate (rxn34028, EC 1.3.3.1, 3.5.2.3)
- S-Dihydroorotate + Vitamin K1 <=> Orotate + Phytonadiol (rxn36696, EC 1.3.5.2)
- S-Dihydroorotate + 2-Demethylmenaquinone 8 <=> Orotate + 2-Demethylmenaquinol 8 (rxn36697, EC 1.3.5.2)
- S-Dihydroorotate + Ubiquinone-9 => Orotate + ubiquinol(9) (rxn36698, EC 1.3.5.2)
- S-Dihydroorotate + Ubidecarenone => Orotate + ubiquinol(10) (rxn36699, EC 1.3.5.2)
- 2 H+ + S-Dihydroorotate + Plastoquinone A <=> Orotate + plastoquinol A (rxn37587, EC 1.3.5.2)
- S-Dihydroorotate + Ubiquinone-8 <=> Orotate + ubiquinol(8) (rxn37588, EC 1.3.5.2)
- S-Dihydroorotate + beta-Tocopherol <=> 2 H+ + Orotate + 2,3-Dimethyl-5-phytylquinol (rxn38869, EC 1.3.5.2)
- S-Dihydroorotate + coenzyme-Q7 => Orotate + ubiquinol(7) (rxn38870, EC 1.3.5.2)
- S-Dihydroorotate + delta-Tocopherol <=> 2 H+ + Orotate + 2-Methyl-6-phytylquinol (rxn38872, EC 1.3.5.2)
- S-Dihydroorotate + gamma-Tocopherol <=> 2 H+ + Orotate + 2,3-Dimethyl-5-phytylquinol (rxn38873, EC 1.3.5.2)
- S-Dihydroorotate + Ubiquinone-6 <=> Orotate + QH2 (rxn38874, EC 1.3.5.2)
- S-Dihydroorotate + p-Benzosemiquinone <=> H+ + Orotate + Quinol (rxn39000, EC 1.3.5.2)
- S-Dihydroorotate + C15602 <=> Orotate + p-Hydroquinone (rxn39312)
- S-Dihydroorotate + Sulfur-Acceptors <=> 2 H+ + Orotate + Donor-H2 (rxn49185)
- S-Dihydroorotate + a ubiquinone <=> Orotate + a ubiquinol (rxn49837)
- S-Dihydroorotate + a menaquinone <=> Orotate + a menaquinol (rxn49874)
- S-Dihydroorotate + a_quinone <=> Orotate + a quinol (rxn49931)
- S-Dihydroorotate [inside] + ETR-Quinones [outside] <=> Orotate [inside] + ETR-Quinols [outside] (rxn58413)
- S-Dihydroorotate [inside] + Ubiquinones [outside] <=> Orotate [inside] + Ubiquinols [outside] (rxn58551)
- S-Dihydroorotate [inside] + Menaquinones [outside] <=> Orotate [inside] + Menaquinols [outside] (rxn58668)
Consumed in:
- 2 H+ + Orotate + 2 e- <=> S-Dihydroorotate (rxn26411)
- PRPP + Orotate <=> CO2 + PPi + Uracil Monophosphate (rxn34029, EC 2.4.2.10, 4.1.1.23)
- 2 H+ + Orotate + 2 e- <=> (nothing) (rxn47828)
- 2 H+ [inside] + Orotate [inside] + 2 e- [outside] <=> (nothing) (rxn59214)